aromatic polyketides biosynthesis

Organisms with evidence: Rubus idaeus
Source: PlantCyc 17.0

Reactions in order:
1. H+ + (E)-4-coumaroyl-CoA + malonyl-CoA => 4-coumaroyltriacetate lactone + coenzyme A + CO2 (EC 2.3.1; RXN-7822)
   enzyme: aromatic polyketide synthase [Rubus idaeus], encoded by PKS1; evidence: PMID 11437245. Note: A cDNA clone was isolated from cell cultures of rasberry. The cDNA encodes a protein sequence that shares identity with chalcone synthase. The gene named RiPKS1 was recombinantly expressed in E.coli and functionally characterized. The enzyme produced P-coumoryltriactate acid lactone as the main product and chalcone as the minor one.
   enzyme: chalcone synthase [Humulus lupulus], encoded by CHS; evidence: PMID 15170123. Note: The Humulus lupulus gene CHS_H1 was isolated from the cone of hop plants. The gene was heterologously expressed in E. coli. In the presence of p-coumaryl-CoA, the enzyme produced 4-coumaroyltriacetate lactone, bis-noryangonin and (2S)-naringenin (which is reported to be produced both spontaneously or via enzymatic conversion [PMID 15170123]). When isovaleryl-CoA is used as start substrate instead of p-coumaryl-CoA, CHS_H1 was shown to produce not only phlorisovalerophenone but also 6-isobutyl-4-hydroxy-2-pyrone, and 6-(4-methyl-2-oxopentyl)-4-hydroxy-2-pyrone. It is important to note however that, although substantial amounts of 6-isobutyl-4-hydroxy-2-pyrone have been detected in the in vitro experiments, this existence of this compound in the hop cone or beer has not been reported, thereby raising the question as to whether it might be an experimental artifact.
   enzyme: phlorisovalerophenone synthase [Humulus lupulus], gene not recorded; evidence: PMID 10336650, 11272819, 15170123. Note: An enzyme was isolated from the glands of hop (Humulus lupulus) inflorescences and cones. This enzyme was purified to homogeneity and shown to catalyze the formation of phlorisovalerophenone and phlorisobutyrophenone from the condensation of malonyl-CoA with isovaleryl-CoA and isobutyryl-CoA, respectively. Although the enzyme can use both substrates as starter molecules, it does show a preference for isovaleryl-CoA. A more recent study also showed that the condensation of malonyl-CoA with isovaleryl-CoA also led to the formation of 6-isobutyl-4-hydroxy-2-pyrone, and 6-(4-methyl-2-oxopentyl)-4-hydroxy-2-pyrone. Additionally, when p-coumaryl-CoA is used as start substrate instead of isovaleryl-CoA, the enzyme was also shown to produce 4-coumaroyltriacetate lactone. Although the initial study describing the enzyme did provide a partial protein sequence, it is only in a later study that the gene encoding the enzyme was isolated. The enzyme appears to be formed of a homodimer.
2. 3 H+ + (E)-4-coumaroyl-CoA + 3 malonyl-CoA => naringenin chalcone + 3 CO2 + 4 coenzyme A (EC 2.3.1.74; NARINGENIN-CHALCONE-SYNTHASE-RXN)
   enzyme: chalcone synthase [Equisetum arvense], gene not recorded. Note: Enzyme extract from infertile E.arvense shoots was gel filtered and the peak fraction was labelled radioactively for flavonoid products. Followed by analysis on TLC plates and autoradiography. One fraction catalyzed the time-dependent formation of nargenin indicating the presence of chalcone synthase. Further biochemical characterization was carried out to determine substrate specificity as well as inhibitor studies [PMID 21353683].
   enzyme: chalcone synthase [Cannabis sativa], encoded by PKS; evidence: PMID 15120113. Note: This gene was initially thought to encode a protein with olivetolic acid synthase activity. However, when the gene was heterologously expressed in E. coli, the purified enzyme was unable to catalyze the formation of either olivetolate or olivetol. The enzyme was shown, however, to allow for the condensation of coumaroyl-CoA with malonyl-CoA to form 2',4,4',6'-tetrahydroxychalcone.
   enzyme: naringenin-chalcone synthase [Petunia x hybrida], encoded by CHS-A; evidence: PMID 8562849, 2806915, 3016642, 1344889, 16668613. Note: Chalcone Synthase (CHS) is a key enzyme in the biosynthesis of all classes of flavonoids. Despite the fact that Petunia x hybrida contains several genes that resemble CHS, hybridization experiments and sequence analysis have suggested that only one transcriptionally active CHS gene is present in petals. The gene, named CHS-A, has been cloned and studied [PMID 2806915, 2103446], and has been expressed in E. coli with a high efficiency. A 67 bp promoter region directs flower-specific expression, which was shown to depend on sugar [PMID 16668565, 12223616] and gibberellin A3. Variation of the expression of CHS results in changes in the color of flowers. The introduction of CHS-A transgenes, which results in degradation of mRNA and loss of activity, has been used to generate various colors in Petunia plants [PMID 10929102, 16143597, 18763108, 22288551]. The CHS-A gene of Petunia has been used in various engineered pathways for the production of flavonoids [PMID 17468269, 21320631]. For mRNA extraction flower petals of Petunia × hybrida were used
   enzyme: naringenin chalcone synthase [Arabidopsis thaliana], encoded by AT5G13930
   enzyme: aromatic polyketide synthase [Rubus idaeus], encoded by PKS1; evidence: PMID 11437245. Note: A cDNA clone was isolated from cell cultures of rasberry. The cDNA encodes a protein sequence that shares identity with chalcone synthase. The gene named RiPKS1 was recombinantly expressed in E.coli and functionally characterized. The enzyme produced P-coumoryltriactate acid lactone as the main product and chalcone as the minor one.
   enzyme: aromatic polyketide synthase [Rubus idaeus], encoded by PKS3; evidence: PMID 11437245. Note: A cDNA clone was isolated from cell cultures of rasberry. The cDNA encodes a protein sequence that shares identity with chalcone synthase. The gene named RiPKS3 was recombinantly expressed in E.coli and functionally characterized. The enzyme produced chalcone as the main product and P-coumoryltriactate acid lactone.
   enzyme: chalcone synthase [Humulus lupulus], encoded by CHS; evidence: PMID 15170123. Note: The Humulus lupulus gene CHS_H1 was isolated from the cone of hop plants. The gene was heterologously expressed in E. coli. In the presence of p-coumaryl-CoA, the enzyme produced 4-coumaroyltriacetate lactone, bis-noryangonin and (2S)-naringenin (which is reported to be produced both spontaneously or via enzymatic conversion [PMID 15170123]). When isovaleryl-CoA is used as start substrate instead of p-coumaryl-CoA, CHS_H1 was shown to produce not only phlorisovalerophenone but also 6-isobutyl-4-hydroxy-2-pyrone, and 6-(4-methyl-2-oxopentyl)-4-hydroxy-2-pyrone. It is important to note however that, although substantial amounts of 6-isobutyl-4-hydroxy-2-pyrone have been detected in the in vitro experiments, this existence of this compound in the hop cone or beer has not been reported, thereby raising the question as to whether it might be an experimental artifact.

Genes (6): PKS1, CHS, PKS, CHS-A, AT5G13930, PKS3

Identifier: PWY-6316
Pathway class: Polyketide Biosynthesis
Expected taxonomic range: Rubus
References: PMID 11437245, 10835233, 12226219, 18068110, 12620364

Summary:
The flavors of rasberry Rubus idaeus are targets for biotechnological engineering projects.The 4-coumaroyltriacetate, 4-coumaroyltriacetate lactone, 4-hydroxybenzalacetone and 4-hydroxyphenylbutan-2-one (raspberry ketone) are some of the aromatic compounds of rasberry that have been studied extensively [PMID 10835233]. Several kinds of polyketide synthases have been identified in Rubus including, chalcone synthase (CHS), benzalactone synthase (BAS) and stilbene synthase (STS) [PMID 12226219]. The enzymes have been purified and characterized [PMID 11437245], [PMID 18068110]. The PKS enzymes from Rubus belong to a family of 11 genes which fall into a cluster, suggestive of a recent duplication event. The spatial differences in gene expression of these polyketide synthases showed that variation was based on developmental regulation rather than any evolution in the structural genes themselves [PMID 12620364].
